peroxidase (Peroxidase 1, PER1, UniProt P0DI10)

Organism: Arabidopsis thaliana
Cofactors: Heme, 2 Calcium
EC: 1.11.1.7

Function:
Removal of H(2)O(2), oxidation of toxic reductants, biosynthesis and degradation of lignin, suberization, auxin catabolism, response to environmental stresses such as wounding, pathogen attack and oxidative stress. These functions might be dependent on each isozyme/isoform in each plant tissue.

Reactions catalysed:
Hydrogen peroxide + Reduced acceptor => 2 Water + Acceptor
4-Coumaryl alcohol => p-Hydroxyphenyl lignin
Coniferyl alcohol => Guaiacyl lignin
5-Hydroxyconiferyl alcohol => 5-Hydroxy-guaiacyl lignin
Sinapyl alcohol => Syringyl lignin